Reaction: D-Galactosyl-12-diacyl-glycerols (MNXM507473) = Glcbeta1->3acyl2Gro (MNXM726131)
Mass and charge balanced.
Compounds:
- D-Galactosyl-12-diacyl-glycerols (MNXM507473; seedM:cpd26819), C11H16O10*2, charge 0, SMILES [*]C(=O)OC[C@H](CO[C@@H]1O[C@H](CO)[C@H](O)[C@H](O)[C@H]1O)OC([*])=O
- Glcbeta1->3acyl2Gro (MNXM726131; seedM:cpd12452), C11H16O10*2, charge 0, SMILES [*]C(=O)OC[C@H](CO[C@@H]1O[C@H](CO)[C@@H](O)[C@H](O)[C@H]1O)OC([*])=O

The same reaction in each source database:
- ModelSEED: Glcbeta1->3acyl2Gro = D-Galactosyl-12-diacyl-glycerols

Names: monoglucosyldiacylglycerol epimerase
EC numbers: 5.1.3.34 (monoglucosyldiacylglycerol epimerase)
Source identifiers: ModelSEED rxn46066
MetaNetX MNXR186669
